EC 1.1.1.302: 2,5-diamino-6-(ribosylamino)-4(3H)-pyrimidinone 5'-phosphate reductase (BRENDA)
Synonyms: 2,5-diamino-6-ribitylamino-4(3H)-pyrimidinone 5'-phosphate synthase, 2,5-diamino-6-ribosylamino-4(3H)-pyrimidinone 5'-phosphate reductase, arfC, MJ0671, MJ0671 pyrimidine reductase, MjaRED, ribD2
KEGG pathways: Riboflavin metabolism
BRENDA pathways: flavin biosynthesis
MetaCyc pathways: flavin biosynthesis II (archaea); flavin biosynthesis III (fungi)

Protein:
- Eremothecium gossypii, Methanocaldococcus jannaschii, Methanosarcina thermophila [Hollander 1979, Graupner 2002, Chatwell 2006]
- arfC (Q58085); Methanocaldococcus jannaschii, Methanocaldococcus jannaschii DSM 2661 [Römisch-Margl 2008]
- RIB7 (Q6FU96); [Candida] glabrata, [Candida] glabrata ATCC 2001 [Römisch-Margl 2008]
- ribD2 (O66747); Aquifex aeolicus [Römisch-Margl 2008]

Reaction and mechanism:
- 2,5-diamino-6-(5-phospho-D-ribitylamino)pyrimidin-4(3H)-one + NAD(P)+ = 2,5-diamino-6-(5-phospho-D-ribosylamino)pyrimidin-4(3H)-one + NAD(P)H + H+ (the reaction proceeds in the opposite direction); Methanocaldococcus jannaschii [Chatwell 2006]

Natural substrates and products:
- 2,5-diamino-6-(1-D-ribosylamino)-4(3H)-pyrimidinone 5'-phosphate + NADH + H+ -> 2,5-diamino-6-(1-D-ribitylamino)-4(3H)-pyrimidinone 5'-phosphate + NAD+ (step in riboflavin biosynthesis, NADPH and NADH function equally well as reductant); Methanosarcina thermophila [Graupner 2002]
- 2,5-diamino-6-(1-D-ribosylamino)-4(3H)-pyrimidinone 5'-phosphate + NADPH + H+ -> 2,5-diamino-6-(1-D-ribitylamino)-4(3H)-pyrimidinone 5'-phosphate + NADP+ (step in riboflavin biosynthesis, NADPH and NADH function equally well as reductant); Methanosarcina thermophila [Graupner 2002]
- 2,5-diamino-6-(5-phospho-D-ribosylamino)pyrimidin-4(3H)-one + NADPH + H+ -> 2,5-diamino-6-(5-phospho-D-ribitylamino)pyrimidin-4(3H)-one + NADP+ (biosynthesis of riboflavin); Methanocaldococcus jannaschii, Aquifex aeolicus, [Candida] glabrata, Methanocaldococcus jannaschii DSM 2661, [Candida] glabrata ATCC 2001 [Römisch-Margl 2008]
- 2,5-diamino-6-ribosylamino-4(3H)-pyrimidinone 5'-phosphate + NADH + H+ -> 2,5-diamino-6-ribitylamino-4(3H)-pyrimidinone 5'-phosphate + NAD+ (step in riboflavin biosynthesis, NADPH and NADH function equally well as reductant); Methanocaldococcus jannaschii [Graupner 2002]
- 2,5-diamino-6-ribosylamino-4(3H)-pyrimidinone 5'-phosphate + NADPH + H+ -> 2,5-diamino-6-ribitylamino-4(3H)-pyrimidinone 5'-phosphate + NADP+ (step in riboflavin biosynthesis, NADPH and NADH function equally well as reductant); Methanocaldococcus jannaschii [Graupner 2002]

Substrates and products:
- the enzyme does not catalyze the pyrimidine nucleotide-dependent reduction of 5-amino-6-ribosylamino-2,4(1H,3H)-pyrimidinedione 5'-phosphate to 5-amino-6-ribitylamino-2,4(1H,3H)-pyrimidinedione 5'-phosphate; Methanocaldococcus jannaschii [Graupner 2002]
- 2,5-diamino-6-(1-D-ribosylamino)-4(3H)-pyrimidinone 5'-phosphate + NADH + H+ -> 2,5-diamino-6-(1-D-ribitylamino)-4(3H)-pyrimidinone 5'-phosphate + NAD+ (NADPH and NADH function equally well as reductant); Methanocaldococcus jannaschii [Graupner 2002]
- 2,5-diamino-6-(1-D-ribosylamino)-4(3H)-pyrimidinone 5'-phosphate + NADPH + H+ -> 2,5-diamino-6-(1-D-ribitylamino)-4(3H)-pyrimidinone 5'-phosphate + NADP+; Eremothecium gossypii [Hollander 1979]
- 2,5-diamino-6-(1-D-ribosylamino)-4(3H)-pyrimidinone 5'-phosphate + NADPH + H+ -> 2,5-diamino-6-(1-D-ribitylamino)-4(3H)-pyrimidinone 5'-phosphate + NADP+ (NADPH and NADH function equally well as reductant); Methanocaldococcus jannaschii, Methanosarcina thermophila [Graupner 2002]
- 2,5-diamino-6-(1-D-ribosylamino)-4(3H)-pyrimidinone 5'-phosphate + NADPH + H+ -> 2,5-diamino-6-(1-D-ribitylamino)-4(3H)-pyrimidinone 5'-phosphate + NADP+ (the substrate, 2,5-diamino-6-ribosylamino-4(3H)-pyrimidinone 5'-phosphate, is modeled into the putative active site. The model suggests the transfer of the pro-R hydrogen of C-4 of NADPH to C-1' of the substrate); Methanocaldococcus jannaschii [Chatwell 2006]
- 2,5-diamino-6-(5-phospho-D-ribosylamino)pyrimidin-4(3H)-one + NADPH + H+ -> 2,5-diamino-6-(5-phospho-D-ribitylamino)pyrimidin-4(3H)-one + NADP+ (the beta anomer is the authentic substrate, and the alpha anomer can serve as substrate subsequent to spontaneous anomerisation); Aquifex aeolicus [Römisch-Margl 2008]
- 2,5-diamino-6-(5-phospho-D-ribosylamino)pyrimidin-4(3H)-one + NADPH + H+ -> 2,5-diamino-6-(5-phospho-D-ribitylamino)pyrimidin-4(3H)-one + NADP+ (the beta anomer is the authentic substrate, and the alpha anomer can serve as substrate subsequent to spontaneous anomerisation. The enzyme is an A-type reductase catalysing the transfer of deuterium from the 4(R) position of NADPH to the 1' (S) position of the substrate); Methanocaldococcus jannaschii, [Candida] glabrata, Methanocaldococcus jannaschii DSM 2661, [Candida] glabrata ATCC 2001 [Römisch-Margl 2008]

Cofactors:
- NADH (NADPH and NADH function equally well as reductant); Methanocaldococcus jannaschii, Methanosarcina thermophila [Graupner 2002]
- NADPH; Eremothecium gossypii [Hollander 1979]
- NADPH (NADPH and NADH function equally well as reductant); Methanocaldococcus jannaschii, Methanosarcina thermophila [Graupner 2002]
- NADPH (the substrate, 2,5-diamino-6-ribosylamino-4(3H)-pyrimidinone 5'-phosphate, is modeled into the putative active site. The model suggests the transfer of the pro-R hydrogen of C-4 of NADPH to C-1' of the substrate); Methanocaldococcus jannaschii [Chatwell 2006]

Specific activity:
- 0.0008 µmol/min/mg; Methanocaldococcus jannaschii [Chatwell 2006]

Function:
- metabolism (key enzymes for xylitol production in yeasts are xylose reductase and xylitol dehydrogenase, EC 1.1.1.9, overview); Meyerozyma guilliermondii [Gurpilhares 2009]
- physiological function (biosynthesis of riboflavin); Methanocaldococcus jannaschii, Aquifex aeolicus, [Candida] glabrata [Römisch-Margl 2008]

Subunits:
- homodimer (2 * 24906, electrospray mass spectrometry); Methanocaldococcus jannaschii [Chatwell 2006]
- homodimer (2 * 25037, calculated mass of the full-length protein); Methanocaldococcus jannaschii [Chatwell 2006]
- homodimer (2 * 25300, SDS-PAGE); Aquifex aeolicus [Römisch-Margl 2008]
- homodimer (2 * 28500, SDS-PAGE); [Candida] glabrata [Römisch-Margl 2008]

Molecular weight:
- 24906 Da (2 * 24906, electrospray mass spectrometry); Methanocaldococcus jannaschii [Chatwell 2006]
- 25037 Da (2 * 25037, calculated mass of the full-length protein); Methanocaldococcus jannaschii [Chatwell 2006]
- 25300 Da (2 * 25300, SDS-PAGE); Aquifex aeolicus [Römisch-Margl 2008]
- 28500 Da (2 * 28500, SDS-PAGE); [Candida] glabrata [Römisch-Margl 2008]
- 50000 Da (analytical ultracentrifugation, boundary sedimentation); Methanocaldococcus jannaschii [Chatwell 2006]
- 50600 Da (sedimentation equilibrium analysis); Aquifex aeolicus [Römisch-Margl 2008]
- 57800 Da (sedimentation equilibrium analysis); [Candida] glabrata [Römisch-Margl 2008]

pH optimum:
- 8 (assay at); Methanocaldococcus jannaschii [Chatwell 2006]
- 8.2 (asay at); Aquifex aeolicus [Römisch-Margl 2008]
- 8.2 (assay at); Methanocaldococcus jannaschii, [Candida] glabrata [Römisch-Margl 2008]

Temperature optimum:
- 30 °C (assay at); Methanocaldococcus jannaschii [Chatwell 2006]
- 37 °C (assay at); Methanocaldococcus jannaschii, Aquifex aeolicus, [Candida] glabrata [Römisch-Margl 2008]

Crystal structure:
- sitting-drop vapour diffusion method. The structure of the enzyme in complex with the cofactor nicotinamide adenine dinucleotide phosphate is determined by X-ray crystallography at a resolution of 2.5 A; Methanocaldococcus jannaschii [Chatwell 2006]

Cloning:
- expressed in Escherichia coli using a synthetic gene, the synthetic open reading frame is optimized for expression in Escherichia coli. The hypothetical open reading frame MJ0671 of Methanocaldococcus jannaschii predicts a protein of 224 amino acid residues. Because MJ0671 contains numerous codons that are poorly translated in Escherichia coli, a synthetic gene is designed that is optimized for the Escherichia coli codon usage. Approximately 31% (69 of 224) of the codons are replaced, and 14 singular restriction sites are introduced. The DNA sequence is assembled from 16 synthetic oligonucleotides by a sequence of eight PCR steps. The synthetic gene is transcribed efficiently in a recombinant Escherichia coli strain, affording approximately 30% of cellular protein; Methanocaldococcus jannaschii [Chatwell 2006]
- expression in Escherichia coli; Aquifex aeolicus, [Candida] glabrata [Römisch-Margl 2008]
- overexpressed in Escherichia coli; Methanocaldococcus jannaschii [Graupner 2002]

Purification:
- recombinant protein; Methanocaldococcus jannaschii [Chatwell 2006]

Names used:
- 2,5-diamino-6-ribitylamino-4(3H)-pyrimidinone 5'-phosphate synthase; Methanocaldococcus jannaschii, Aquifex aeolicus, [Candida] glabrata [Römisch-Margl 2008]
- 2,5-diamino-6-ribosylamino-4(3H)-pyrimidinone 5'-phosphate reductase; Methanocaldococcus jannaschii [Chatwell 2006]
- arfC; Methanocaldococcus jannaschii [Römisch-Margl 2008]
- MJ0671; Methanocaldococcus jannaschii [Graupner 2002, Chatwell 2006]
- MJ0671 (locus name); Methanocaldococcus jannaschii [Römisch-Margl 2008]
- MJ0671 pyrimidine reductase; Methanocaldococcus jannaschii [Graupner 2002]
- MjaRED; Methanocaldococcus jannaschii [Chatwell 2006]
- ribD2; Aquifex aeolicus [Römisch-Margl 2008]

References:
[Hollander 1979] Hollander, I.; Brown, G.M. Biosynthesis of riboflavin: reductase and deaminase of Ashbya gossypii (1979), Biochem. Biophys. Res. Commun., 89, 759-763.
[Graupner 2002] Graupner, M.; Xu, H.; White, R.H. The pyrimidine nucleotide reductase step in riboflavin and F(420) biosynthesis in archaea proceeds by the eukaryotic route to riboflavin (2002), J. Bacteriol., 184, 1952-1957.
[Gurpilhares 2009] Gurpilhares, D.B.; Hasmann, F.A.; Pessoa, A.; Roberto, I.C. The behavior of key enzymes of xylose metabolism on the xylitol production by Candida guilliermondii grown in hemicellulosic hydrolysate (2009), J. Ind. Microbiol. Biotechnol., 36, 87-93.
[Chatwell 2006] Chatwell, L.; Krojer, T.; Fidler, A.; Römisch, W.; Eisenreich, W.; Bacher, A.; Huber, R.; Fischer, M.J. Biosynthesis of riboflavin: structure and properties of 2,5-diamino-6-ribosylamino-4(3H)-pyrimidinone 5'-phosphate reductase of Methanocaldococcus jannaschii (2006), Mol. Biol., 359, 1334-1351.
[Römisch-Margl 2008] Römisch-Margl, W.; Eisenreich, W.; Haase, I.; Bacher, A.; Fischer, M. 2,5-Diamino-6-ribitylamino-4(3H)-pyrimidinone 5'-phosphate synthases of fungi and archaea (2008), FEBS J., 275, 4403-4414.